Reaction: 10-deoxymethymycin (MNXM1363803) + H(+) (MNXM1) + O2 (MNXM735438) + NADPH (MNXM738702) = methymycin (MNXM1364044) + NADP(+) (MNXM5) + H2O (WATER)
Mass and charge balanced.

The same reaction in each source database:
- ModelSEED: NADPH + O2 + H+ + YC-17 = H2O + NADP + Methymycin

Names: R06463

Source identifiers: ModelSEED rxn04324
MetaNetX MNXR149591
